Reaction: N-Acetyl-D-glucosaminyldiphosphodolichol + UMP = UDP-N-acetyl-alpha-D-glucosamine + dolichyl phosphate
Not balanced or not checked.
Compounds:
- N-Acetyl-D-glucosaminyldiphosphodolichol (MNXM1103900; seedM:cpd12559)
- UMP (MNXM1104823; chebi:57865), C9H11N2O9P, charge -2, SMILES O=C1C=CN([C@@H]2O[C@H](COP(=O)([O-])[O-])[C@@H](O)[C@H]2O)C(=O)N1
- UDP-N-acetyl-alpha-D-glucosamine (MNXM1104529; chebi:57705), C17H25N3O17P2, charge -2, SMILES CC(=O)N[C@H]1[C@@H](OP(=O)([O-])OP(=O)([O-])OC[C@H]2O[C@@H](N3C=CC(=O)NC3=O)[C@H](O)[C@@H]2O)O[C@H](CO)[C@@H](O)[C@@H]1O
- dolichyl phosphate (MNXM1107957; chebi:16214), C25H45O4P, charge 0, SMILES CC(C)=CCC/C(C)=C/CC/C(C)=C/CC/C(C)=C\CCC(C)CCOP(=O)(O)O

The same reaction in each source database:
- ModelSEED: UDP-N-acetylglucosamine + Dolichyl phosphate = UMP + N-Acetyl-D-glucosaminyldiphosphodolichol

Names: UDP-N-acetyl-D-glucosamine:dolichyl-phosphate N-acetyl-D-glucosamine phosphotransferase; R01007; UDP-N-acetylglucosamine--dolichyl-phosphate N-acetylglucosaminephosphotransferase
EC numbers: 2.7.8.15 (UDP-N-acetylglucosamine--dolichyl-phosphate N-acetylglucosaminephosphotransferase)
Source identifiers: ModelSEED rxn05916
MetaNetX MNXR147129
